# References for The Nanosecond/Microsecond Pulse-induced Pore/Electrofusion (NMiP) Family (TC 1.O.4)

Li, C., Q. Ke, C. Yao, Y. Mi, H. Liu, Y. Lv, and C. Yao. (2018). Cell electrofusion based on nanosecond/microsecond pulsed electric fields. PLoS One 13: e0197167.
Qiu, H., X. Wang, A. Choi, and W. Zhao. (2018). Comparative Study of Pore Formation Energy by High Intensity, Nanosecond Electrical Pulse. Conf Proc IEEE Eng Med Biol Soc 2018: 5721-5724.